MNXR191495: reaction in the MetaNetX namespace

Reaction: (Z)-phenylmethanethial S-oxide (MNXM1108009) + NAD(P)H (MNXM162231) = NAD(P) (MNXM137) + phenylmethanesulfenate (MNXM7644)
Not balanced or not checked.
Compounds:
- (Z)-phenylmethanethial S-oxide (MNXM1108009; metacycM:CPD-12490), C7H6OS, charge 0, SMILES [O-]/[S+]=C\C1=CC=CC=C1
- NAD(P)H (MNXM162231; metacycM:NADH-P-OR-NOP), C21H26N7O14P2*, charge -2, SMILES [*]O[C@@H]1[C@H](O)[C@@H](COP(=O)([O-])OP(=O)([O-])OC[C@H]2O[C@@H](N3C=CCC(C(N)=O)=C3)[C@H](O)[C@@H]2O)O[C@H]1N1C=NC2=C1N=CN=C2N
- NAD(P) (MNXM137; metacycM:NAD-P-OR-NOP), C21H25N7O14P2*, charge -1, SMILES [*]O[C@@H]1[C@H](O)[C@@H](COP(=O)([O-])OP(=O)([O-])OC[C@H]2O[C@@H]([N+]3=CC=CC(C(N)=O)=C3)[C@H](O)[C@@H]2O)O[C@H]1N1C=NC2=C(N)N=CN=C21
- phenylmethanesulfenate (MNXM7644; metacycM:CPD-12491), C7H8OS, charge 0, SMILES OSCC1=CC=CC=C1
EC numbers: 1.1.1.M1

The same reaction in each source database:
- MetaCyc RXN-11526: phenylmethanesulfenate + NAD(P)+ => (Z)-phenylmethanethial S-oxide + NAD(P)H + H+
- ModelSEED rxn44109: PMSA + NAD-P-OR-NOP = (Z) phenylmethanethial S-oxide + NADH-P-OR-NOP
